Set (SET nuclear proto-oncogene)
Mus musculus, PhosphoSitePlus regulatory sites

Protein type: Apoptosis; DNA replication; DNA-binding; Inhibitor; Nuclear receptor co-regulator; Oncoprotein; Protein phosphatase, regulatory subunit
UniProt: Q9EQU5-2

Modified sites with a known effect (2):
- S7 phosphorylation: _MAPKRQsAILPQPK | function: protein degradation | note: SET protein down regulation through proteosome pathway | PMID 30052687
- S9 phosphorylation: SAPTAKAsKKELNSN | function: intracellular localization | note: Tau pathology; translocation from the nucleus to the cytoplasm, cognitive deficits | PMID 29760653
